# Ric-8A G alpha 13 complex

Organism: Rattus norvegicus
Source: CORUM
Purification: two hybrid; cosedimentation
Reference: PMID 12509430

Subunits (2):
- Gna13 (G protein subunit alpha 13): Guanine nucleotide-binding protein subunit alpha-13
- Ric8a (RIC8 guanine nucleotide exchange factor A): Synembryn-A

Functions: guanyl-nucleotide exchange factor activity
